Organism: Homo sapiens
Source: UniProt location, location

Members (1061):
1. 2, ABCA4, ABCA7, ABHD17A, ABHD17B, ABHD17C, ABHD2, ABI1, ABI2, ABITRAM, ABR, ACE2, ACTN1, ACTR2, ACTR3, ACTR3B, ADAM10, ADAM11, ADAM15, ADAM22, ADCY10, ADCY3, ADCY5, ADCY6, ADCY8, ADGB, ADGRA2, ADGRB1, ADGRE2, ADGRL1, ADGRL3, ADGRV1, AFAP1L1, AGER, AIF1, AIF1L, AJM1, AK7, AK9, AKAP3, AKAP4, AKAP5, ALCAM, ALDH1A1, ALPK1, AMIGO1, AMOTL2, ANGPTL3, ANK3, ANKMY2
2. ANKRD24, ANKRD28, ANKS1A, ANKS1B, ANKS3, ANKS4B, ANKS6, ANLN, ANTXR1, ANXA1, APBB1, APBB1IP, APC, APP, APPL1, APPL2, AQP4, ARAP1, ARAP3, ARC, ARF6, ARFGEF2, ARHGAP24, ARHGAP31, ARHGAP32, ARHGAP44, ARHGAP45, ARHGEF15, ARHGEF2, ARHGEF26, ARHGEF4, ARHGEF5, ARHGEF6, ARHGEF7, ARL13B, ARL3, ARL4C, ARL6, ARL8A, ARL8B, ARMC9, ARPC2, ARPC3, ARPC4, ARPC5, ARPIN, ARR3, ARRB1, ASIC1, ATAT1
3. ATCAY, ATL1, ATOH7, ATP1A1, ATP2B4, ATP6AP2, ATP6V1D, ATP7A, ATP8B1, ATXN1L, AURKA, AUTS2, AVIL, AZIN2, B4GALT1, BACE1, BAIAP2, BASP1, BBIP1, BBS1, BBS10, BBS12, BBS2, BBS4, BBS5, BBS7, BBS9, BCAR1, BCR, BIN2, BRWD1, BTBD8, C11orf42, C2CD5, C2CD6, C4A, C4B, C9orf72, CA9, CABCOCO1, CABS1, CABYR, CACNA1C, CADM2, CADPS2, CALB2, CALM1, CALML4, CAMK2A, CAMK2N1
4. CAMKK2, CAPG, CAPRIN1, CARMIL1, CARMIL2, CASC3, CASP8, CATSPER1, CATSPER2, CATSPER3, CATSPER4, CATSPERB, CATSPERD, CATSPERE, CATSPERG, CATSPERZ, CBARP, CBL, CBY1, CBY3, CCDC120, CCDC172, CCDC181, CCDC34, CCDC38, CCDC40, CCDC42, CCDC65, CCDC66, CCDC88A, CCSAP, CD177, CD2AP, CD302, CD44, CDC14A, CDC42, CDC42BPA, CDC42BPB, CDC42SE2, CDHR2, CDHR5, CDK20, CDK5, CDK5R1, CDK6, CEACAM20, CEP104, CEP15, CEP20
5. CEP250, CEP290, CEP295NL, CEP41, CETN1, CFAP119, CFAP126, CFAP184, CFAP251, CFAP263, CFAP337, CFAP36, CFAP410, CFAP43, CFAP44, CFAP45, CFAP53, CFAP58, CFAP65, CFAP68, CFAP69, CFAP70, CFAP99, CFL1, CIB1, CIB2, CIBAR1, CILK1, CIMAP1B, CIMIP1, CIMIP4, CIMIP5, CIMIP6, CIMIP7, CLASP2, CLCN2, CLEC4E, CLIC5, CLIP1, CLRN2, CLSTN1, CLSTN2, CLSTN3, CLUAP1, CLXN, CNGA2, CNGA4, CNGB1, CNIH2, CNR1
6. CNR2, CNTNAP2, COBL, COQ6, CORO1C, CPEB1, CPEB3, CPEB4, CPLANE1, CPNE5, CPNE6, CPT1C, CRB1, CRIPT, CRMP1, CSPG4, CSPP1, CT55, CTNNA2, CTNND2, CTTN, CTTNBP2, CTTNBP2NL, CUL3, CYFIP1, CYP46A1, CYS1, CYTH2, DAB2IP, DAGLA, DBN1, DBNL, DCDC2, DCDC2C, DCX, DDN, DDX3X, DEF6, DGKI, DGKZ, DHX36, DIAPH1, DIP2A, DIP2B, DLD, DLG2, DLG4, DMTN, DMWD, DNAAF1
7. DNAAF11, DNAAF19, DNAAF4, DNAH1, DNAH7, DNAI7, DNAJB13, DNALI1, DNHD1, DNM2, DOCK10, DOCK4, DOCK5, DOCK7, DOCK8, DPEP1, DPYSL3, DRC3, DRC7, DRD1, DRP2, DSCAM, DST, DTNB, DYNC2I1, DYNC2I2, DYNC2LI1, DYNLT4, EFCAB7, EFCAB9, EHD1, EHD3, ELAVL4, ELFN1, ELMOD3, ELOVL5, EMX2, ENAH, ENKD1, EPHA2, EPHA4, EPHA5, EPHA8, EPHB1, EPHB2, EPHB3, EPPK1, EPS8, EPS8L2, ERBB2
8. ERC1, ERICH3, ERO1A, ESPN, ESPNL, EVC, EVC2, EVL, EXOC3, EXOC4, EXOC6, EXOC8, EYS, EZR, FAM107A, FAM149B1, FAM161A, FAM168B, FAM89B, FANK1, FAP, FARP1, FCHSD1, FCHSD2, FCRL3, FER, FERMT1, FERMT2, FERMT3, FGD1, FGD2, FGD4, FGD5, FGF13, FGR, FHAD1, FHDC1, FHOD1, FKBP15, FKBP4, FLACC1, FLCN, FLII, FLNA, FLRT1, FLRT3, FMR1, FRMD7, FRMPD4, FSCB
9. FSCN1, FSCN2, FXR1, FZD5, GABBR1, GABRA2, GABRG2, GAP43, GARIN2, GARS1, GAS8, GDPD5, GIT1, GLDN, GLI2, GLI3, GLRA1, GLRA2, GLRA3, GLRB, GNAS, GNAT1, GNAT2, GOPC, GPER1, GPHN, GPM6A, GPR157, GPR161, GPR179, GPR37, GPR37L1, GPR88, GPRIN1, GRB7, GRIA1, GRIA4, GRIN2A, GRIN2B, GRIP1, GRIPAP1, GRK1, GRM1, GRM2, GRM6, GRP, GRXCR1, GRXCR2, GUCA1A, GUCA1B
10. HAP1, HCK, HDAC6, HLA-G, HNRNPK, HOATZ, HOMER1, HOMER2, HTR1A, HTR2A, HVCN1, HYDIN, HYLS1, ICAM2, IFIT5, IFT122, IFT140, IFT172, IFT20, IFT22, IFT25, IFT27, IFT43, IFT46, IFT52, IFT56, IFT57, IFT70A, IFT70B, IFT74, IFT81, IFT88, IGF2BP1, IGHMBP2, IL1RAPL1, IL31RA, ILK, IMPG1, INPP5A, INPP5E, INPPL1, INVS, IQCE, IQCG, IQCJ-SCHIP1, IQUB, IRGC, IRGM, ITGA3, ITGB1
11. ITGB1BP1, ITGB3, ITSN1, IZUMO1R, KANK1, KCNA1, KCNA2, KCNA4, KCNAB2, KCNB1, KCNB2, KCNC1, KCNC2, KCNC3, KCND2, KCND3, KCNE3, KCNH1, KCNIP1, KCNK1, KCNK2, KCNK4, KCNK9, KCNN4, KCNU1, KIAA1549, KIF13B, KIF17, KIF18A, KIF19, KIF1A, KIF20B, KIF21A, KIF21B, KIF27, KIF3A, KIF3B, KIF5C, KIF7, KIF9, KITLG, KLC1, KLHL2, KLHL20, KLHL24, KLHL41, KNDC1, KPTN, KSR1, L1CAM
12. LAMP5, LAPTM4B, LCA5, LCP1, LDB3, LGI3, LHFPL4, LIMA1, LIMK1, LINC02914, LLGL1, LMTK3, LOXHD1, LPXN, LRFN3, LRIT1, LRIT3, LRP2, LRRC23, LRRC46, LRRC56, LRRK2, LUZP1, LY6G6D, LYAR, LYNX1, LYPD6, LYZL4, LYZL6, LZTS1, LZTS3, MACF1, MACIR, MACO1, MADD, MAGI2, MAK, MAP1B, MAP2, MAP6, MAP7D2, MAPK8IP3, MAPT, MARK1, MARK2, MARK3, MARK4, MAST1, MAX, MCC
13. MCOLN1, MEFV, MEGF10, MICALL1, MICALL2, MINK1, MKLN1, MLF1, MOK, MORN4, MORN5, MOSMO, MPDZ, MPP1, MPP2, MRI1, MROH2B, MSN, MT-RNR2, MTM1, MTMR2, MTMR6, MTMR9, MTSS2, MUC20, MXRA8, MYCBP2, MYH10, MYLK, MYO10, MYO15A, MYO1C, MYO1D, MYO1G, MYO3A, MYO3B, MYO6, MYO7B, MYO9A, MYOC, MYOZ1, N4BP3, NCDN, NCKAP1, NDFIP1, NDRG2, NECAB2, NEDD9, NEFH, NEFL
14. NEFM, NEK3, NEK4, NEK5, NEK8, NEU4, NEURL1, NF2, NGDN, NGEF, NGFR, NHERF1, NHS, NMB, NME2, NME5, NME7, NMNAT2, NOS1, NOS1AP, NOX1, NPHP1, NPHP3, NR1D1, NRBP1, NRCAM, NRDC, NRSN1, NSG1, NSG2, NSMF, NTRK2, NUBP1, NXNL1, OCRL, ODF1, ODF2, OLFM1, OPHN1, OPN1SW, OPN4, OPRM1, OSBPL3, OTOP1, PABPC1, PACSIN1, PACSIN2, PAK1, PALLD, PALM
15. PALMD, PALS1, PARD6A, PARVB, PCARE, PCDH8, PDC, PDCL, PDE4A, PDE4C, PDE6A, PDE6B, PDE9A, PDGFRA, PDLIM4, PDPN, PDXP, PDZD7, PEAR1, PEX6, PHACTR4, PHLDB2, PI4K2A, PIEZO1, PIP4K2A, PIP5K1A, PIP5K1C, PJVK, PKD1, PKD1L1, PKD2, PKD2L1, PKHD1, PKHD1L1, PKN2, PLA2G6, PLAUR, PLCE1, PLCG1, PLEC, PLEK2, PLEKHG5, PLEKHG6, PLEKHH2, PLK2, PLPPR1, PLS1, PLXND1, PMFBP1, PNLIPRP2
16. PODXL, PPEF2, PPFIA2, PPP1R16B, PPP1R9B, PPP2R1A, PPP3CA, PRCD, PRKCG, PRKN, PROM1, PROM2, PRPH, PRPH2, PRR7, PRRT2, PSD, PSD2, PSD3, PSD4, PSEN1, PSTPIP1, PTCHD1, PTCHD3, PTEN, PTK2B, PTK6, PTPN12, PTPN13, PTPRH, PTPRJ, PTPRN, PTPRQ, PTPRS, QRICH2, RAB11FIP2, RAB13, RAB17, RAB21, RAB22A, RAB25, RAB34, RAB37, RAB3A, RAB3IP, RAB40B, RAB5A, RAB8A, RAC1, RAC3
17. RACK1, RAP2A, RAPH1, RASGRP2, RBM3, RCVRN, RD3, RDX, RGS12, RGS14, RGS8, RHO, RHOA, RHOU, RIGI, RILPL2, RINL, RIPOR2, RNF112, RNF6, ROBO1, ROCK1, ROGDI, ROPN1, ROPN1B, ROPN1L, ROR1, RP1, RP1L1, RP2, RPGR, RPGRIP1, RPH3A, RRP7A, RSPH10B, RSPH10B2, RSPH4A, RSPH9, RTN4R, RTN4RL1, RTN4RL2, RUFY3, S100P, SAG, SAMD4A, SAMSN1, SARM1, SAXO4, SBF1, SBF2
18. SCIMP, SCIN, SCN1B, SCN2B, SCN8A, SCN9A, SCNN1A, SCRIB, SCYL3, SDF4, SEL1L2, SEMA4F, SEPTIN10, SEPTIN11, SEPTIN12, SEPTIN14, SEPTIN2, SEPTIN4, SEPTIN6, SEPTIN7, SEPTIN8, SETX, SGCE, SH2D3C, SH3BGRL3, SH3BP1, SH3GL1, SH3PXD2A, SH3PXD2B, SH3RF1, SHANK2, SHANK3, SHISA9, SHTN1, SIGMAR1, SIRT2, SLC12A5, SLC18A2, SLC22A14, SLC25A31, SLC2A3, SLC38A4, SLC38A7, SLC38A8, SLC39A6, SLC4A10, SLC4A7, SLC5A7, SLC6A2, SLC6A3
19. SLC6A4, SLC7A11, SLC8A2, SLC8A3, SLC9A5, SLC9B1, SLC9B2, SLC9C1, SLITRK2, SMN1, SMO, SNAP29, SNCA, SNTN, SNX1, SNX14, SNX2, SNX5, SNX9, SORBS2, SORCS2, SORD, SPAG16, SPAG6, SPAST, SPATA13, SPATA19, SPATA3, SPATA6, SPATA7, SPEF1, SPEF2, SPG11, SPN, SPRY2, SPRY4, SRCIN1, SRGAP2, SSH1, SSNA1, STARD10, STMN2, STMN3, STMN4, STRC, STRN, STX4, SVIL, SWAP70, SYAP1
20. SYNDIG1, SYNPO, SYT11, TANC2, TAS2R4, TAS2R43, TAS2R46, TBC1D10A, TBC1D32, TCP11, TCTE1, TEDC1, TEDC2, TENM2, TENM3, TENM4, TESC, TESK1, TEX55, TH, THEM4, THSD7A, TIAM2, TICAM2, TJP1, TLN1, TLR4, TM4SF19, TMEM107, TMEM108, TMEM138, TMEM151A, TMEM17, TMEM185A, TMEM218, TMEM222, TMEM231, TMEM237, TMEM249, TMEM262, TMEM266, TMEM67, TMEM80, TMEM87A, TNS3, TOGARAM1, TOR1A, TPGS1, TPPP2, TPRN
21. TRAF3IP1, TRIM3, TRIM46, TRIM9, TRIO, TRIP10, TRPM1, TRPM2, TRPV1, TRPV4, TSC22D4, TSHZ3, TSPEAR, TSSK1B, TSSK3, TSSK4, TTBK2, TTC23, TTC8, TTLL1, TTLL3, TTLL4, TTLL5, TTLL7, TTLL8, TUBB3, TUBD1, TULP3, TWF2, TXNDC15, UBE2Q1, UBXN10, UBXN2A, UMOD, UNC119B, UNC5A, UNC5C, URI1, USH1C, USH1G, USH2A, USP48, USP9X, VASP, VCAN, VCL, VEZT, VIL1, VSTM5, WASF2
22. WASH3P, WDFY3, WDR1, WDR19, WHRN, WIPF1, WWC1, ZFYVE27, ZMYND12, ZNF385A, ZPR1

Category: Cell projection